WDR17
Organism: Homo sapiens
Identifier: Q8IZU2
Protein name: WD repeat-containing protein 17

Regulation collected from pathway and interaction resources:
- AR (Androgen receptor) regulates transcription of WDR17 [HTRIdb; PMID 20610535]

Intercellular roles and location: intracellular